hanpo-GEM: Biosynthesis of secondary metabolites (part 1 of 2)
Organism: Ogataea polymorpha
374 reactions and 256 genes.

reaction | equation | compartment | EC | gene rule | PMID
2-dehydropantoate 2-reductase | 2-dehydropantoate + H+ + NADPH => (R)-pantoate + NADP(+) | cytoplasm | 1.1.1.169 | Hanpo2_100410 | -
pantothenate synthase | (R)-pantoate + ATP + beta-alanine => (R)-pantothenate + AMP + diphosphate + H+ | cytoplasm | 6.3.2.1 | Hanpo2_16185 | -
aldehyde dehydrogenase (acetaldehyde, NADP) | acetaldehyde + H2O + NADP(+) => acetate + 2 H+ + NADPH | cytoplasm | 1.2.1.4 | Hanpo2_16609 or Hanpo2_16764 or Hanpo2_50694 or Hanpo2_92047 or Hanpo2_92307 or Hanpo2_94101 | 15256563
acetyl-CoA synthetase | acetate + ATP + CoA => acetyl-CoA + AMP + diphosphate | cytoplasm | 6.2.1.1 | Hanpo2_15301 or Hanpo2_15387 | 8910545
2-isopropylmalate synthase | 3-methyl-2-oxobutanoate + acetyl-CoA + H2O => 2-isopropylmalate + CoA + H+ | cytoplasm | 2.3.3.13 | Hanpo2_17174 or Hanpo2_95776 | 6090272
2-isopropylmalate hydratase | 2-isopropylmaleic acid + H2O <=> 2-isopropylmalate | cytoplasm | 4.2.1.33 | Hanpo2_81353 | 3071717
acetyl-CoA C-acetyltransferase | 2 acetyl-CoA <=> acetoacetyl-CoA + CoA | cytoplasm | 2.3.1.9 | Hanpo2_16634 | -
hydroxymethylglutaryl CoA synthase | acetoacetyl-CoA + acetyl-CoA + H2O => 3-hydroxy-3-methylglutaryl-CoA + CoA + H+ | cytoplasm | 2.3.3.10 | Hanpo2_16399 | -
hydroxymethylglutaryl CoA reductase | 3-hydroxy-3-methylglutaryl-CoA + 2 H+ + 2 NADPH => (R)-mevalonate + CoA + 2 NADP(+) | cytoplasm | 1.1.1.34 | Hanpo2_15791 | -
mevalonate kinase (ctp) | (R)-mevalonate + CTP => (R)-5-phosphomevalonic acid + CDP + H+ | cytoplasm | 2.7.1.36 | ERG12 [YMR208W] | -
phosphomevalonate kinase | (R)-5-phosphomevalonic acid + ATP => (R)-5-diphosphomevalonic acid + ADP | cytoplasm | 2.7.4.2 | Hanpo2_88509 | -
mevalonate pyrophoshate decarboxylase | (R)-5-diphosphomevalonic acid + ATP => ADP + CO2 + isopentenyl diphosphate + phosphate | cytoplasm | 4.1.1.33 | Hanpo2_97594 | -
dimethylallyltranstransferase | isopentenyl diphosphate + prenyl diphosphate(3-) => diphosphate + geranyl diphosphate | cytoplasm | 2.5.1.1, 2.5.1.10 | Hanpo2_17093 | -
geranyltranstransferase | geranyl diphosphate + isopentenyl diphosphate => farnesyl diphosphate + diphosphate | cytoplasm | 2.5.1.1, 2.5.1.10 | Hanpo2_17093 | -
farnesyltranstransferase | farnesyl diphosphate + isopentenyl diphosphate => geranylgeranyl diphosphate + diphosphate | cytoplasm | 2.5.1.-, 2.5.1.1, 2.5.1.10, 2.5.1.29 | Hanpo2_10669 | 7665600
squalene synthase | 2 farnesyl diphosphate + H+ + NADPH => 2 diphosphate + NADP(+) + squalene | cytoplasm | 2.5.1.21 | Hanpo2_17472 | -
aldehyde dehydrogenase (indole-3-acetaldehyde, NADP) | H2O + indol-3-ylacetaldehyde + NADP(+) => 2 H+ + indole-3-acetate + NADPH | cytoplasm | 1.2.1.4 | Hanpo2_16609 or Hanpo2_16764 or Hanpo2_50694 or Hanpo2_92047 or Hanpo2_92307 or Hanpo2_94101 | -
glucose 6-phosphate dehydrogenase | D-glucose 6-phosphate + NADP(+) => 6-O-phosphono-D-glucono-1,5-lactone + H+ + NADPH | cytoplasm | 1.1.1.49 | Hanpo2_16324 | 2269430
6-phosphogluconolactonase | 6-O-phosphono-D-glucono-1,5-lactone + H2O => 6-phospho-D-gluconate + H+ | cytoplasm | 3.1.1.31 | Hanpo2_75091 or Hanpo2_91784 | 14454532
phosphogluconate dehydrogenase | 6-phospho-D-gluconate + NADP(+) => CO2 + D-ribulose 5-phosphate + NADPH | cytoplasm | 1.1.1.44 | Hanpo2_17455 | 24626
3,4-dihydroxy-2-butanone-4-phosphate synthase | D-ribulose 5-phosphate => 2-hydroxy-3-oxobutyl phosphate + formate + H+ | cytoplasm | 4.1.99.12 | Hanpo2_25583 | 12595523
riboflavin synthase | 2-hydroxy-3-oxobutyl phosphate + 5-amino-6-(D-ribitylamino)uracil => 6,7-dimethyl-8-(1-D-ribityl)lumazine + 2 H2O + phosphate | cytoplasm | 2.5.1.78 | Hanpo2_15842 | -
riboflavin synthase | 2 6,7-dimethyl-8-(1-D-ribityl)lumazine => 5-amino-6-(D-ribitylamino)uracil + riboflavin | cytoplasm | 2.5.1.9 | Hanpo2_98503 | -
ribose-5-phosphate isomerase | D-ribulose 5-phosphate <=> ribose-5-phosphate | cytoplasm | 5.3.1.6 | Hanpo2_15401 or Hanpo2_6412 | 9763699
phosphopentomutase | alpha-D-ribose 1-phosphate(2-) <=> ribose-5-phosphate | cytoplasm | 5.4.2.2, 5.4.2.7 | Hanpo2_102034 or Hanpo2_75847 | -
phosphoribosylpyrophosphate synthetase | ATP + ribose-5-phosphate => AMP + H+ + PRPP | cytoplasm | 2.7.6.1 | ((Hanpo2_101532 or Hanpo2_81312 or Hanpo2_82340 or Hanpo2_91557) and (Hanpo2_101532 or Hanpo2_81312 or Hanpo2_82340 or Hanpo2_91557)) or ((Hanpo2_101532 or Hanpo2_81312 or Hanpo2_82340 or Hanpo2_91557) and (Hanpo2_101532 or Hanpo2_81312 or Hanpo2_82340 or Hanpo2_91557)) or ((Hanpo2_101532 or Hanpo2_81312 or Hanpo2_82340 or Hanpo2_91557) and (Hanpo2_101532 or Hanpo2_81312 or Hanpo2_82340 or Hanpo2_91557)) or ((Hanpo2_101532 or Hanpo2_81312 or Hanpo2_82340 or Hanpo2_91557) and (Hanpo2_101532 or Hanpo2_91557)) or ((Hanpo2_101532 or Hanpo2_81312 or Hanpo2_82340 or Hanpo2_91557) and (Hanpo2_101532 or Hanpo2_91557)) | 10212224
anthranilate phosphoribosyltransferase | anthranilate + PRPP => diphosphate + N-(5-phospho-beta-D-ribosyl)anthranilate | cytoplasm | 2.4.2.18 | Hanpo2_77840 | -
phosphoribosylanthranilate isomerase | N-(5-phospho-beta-D-ribosyl)anthranilate => 1-(2-carboxyphenylamino)-1-deoxy-D-ribulose 5-phosphate | cytoplasm | 5.3.1.24 | Hanpo2_81232 | 348687
indole-3-glycerol-phosphate synthase | 1-(2-carboxyphenylamino)-1-deoxy-D-ribulose 5-phosphate + H+ => 1-C-(indol-3-yl)glycerol 3-phosphate + CO2 + H2O | cytoplasm | 4.1.1.48, 4.1.3.27 | Hanpo2_16316 | 6323449
tryptophan synthase (indoleglycerol phosphate) | 1-C-(indol-3-yl)glycerol 3-phosphate + L-serine => glyceraldehyde 3-phosphate + H2O + L-tryptophan | cytoplasm | 4.2.1.20 | Hanpo2_17363 | 6342605
fructose-bisphosphate aldolase | D-fructose 1,6-bisphosphate <=> dihydroxyacetone phosphate + glyceraldehyde 3-phosphate | cytoplasm | 4.1.2.13 | Hanpo2_100096 | 8435847
D-fructose 1-phosphate D-glyceraldehyde-3-phosphate-lyase | D-fructose 1-phosphate <=> D-glyceraldehyde + dihydroxyacetone phosphate | cytoplasm | 4.1.2.13 | Hanpo2_100096 | -
glycerol-3-phosphate dehydrogenase (NAD) | dihydroxyacetone phosphate + H+ + NADH => glycerol 3-phosphate + NAD | cytoplasm | 1.1.1.8 | Hanpo2_16566 | 8196651
sedoheptulose 1,7-bisphosphate D-glyceraldehyde-3-phosphate-lyase | sedoheptulose 1,7-bisphosphate <=> D-erythrose 4-phosphate + dihydroxyacetone phosphate | cytoplasm | 4.1.2.13 | Hanpo2_100096 | -
3-deoxy-D-arabino-heptulosonate 7-phosphate synthetase | D-erythrose 4-phosphate + H2O + phosphoenolpyruvate => 7-phospho-2-dehydro-3-deoxy-D-arabino-heptonic acid + phosphate | cytoplasm | 2.5.1.54 | Hanpo2_50451 or Hanpo2_82913 | 2880280
3-dehydroquinate synthase | 7-phospho-2-dehydro-3-deoxy-D-arabino-heptonic acid => 3-dehydroquinate + phosphate | cytoplasm | 1.1.1.25, 2.5.1.19, 2.7.1.71, 4.2.1.10, 4.2.3.4 | Hanpo2_15984 | 6355828
3-dehydroquinate dehydratase | 3-dehydroquinate => 3-dehydroshikimate + H2O | cytoplasm | 1.1.1.25, 2.5.1.19, 2.7.1.71, 4.2.1.10, 4.2.3.4 | Hanpo2_15984 | -
shikimate dehydrogenase | 3-dehydroshikimate + H+ + NADPH => NADP(+) + shikimate | cytoplasm | 1.1.1.25, 2.5.1.19, 2.7.1.71, 4.2.1.10, 4.2.3.4 | Hanpo2_15984 | 6355828
isocitrate dehydrogenase (NADP) | isocitrate + NADP(+) <=> 2-oxoglutarate + CO2 + NADPH | cytoplasm | 1.1.1.42 | Hanpo2_16487 or Hanpo2_75230 | 9175438
2-aminoadipate transaminase | 2-oxoadipic acid + L-glutamate <=> 2-oxoglutarate + L-2-aminoadipate | cytoplasm | 2.6.1.39, 2.6.1.57, 2.6.1.7 | Hanpo2_100208 or Hanpo2_15646 or Hanpo2_17449 or Hanpo2_81781 or Hanpo2_98096 | 10714900, 19342587
aspartate transaminase | 2-oxoglutarate + L-aspartate <=> L-glutamate + oxaloacetate | cytoplasm | 2.6.1.1 | Hanpo2_15884 or Hanpo2_96725 | 1859361
glutamate decarboxylase | H+ + L-glutamate => CO2 + gamma-aminobutyrate | cytoplasm | 4.1.1.15 | Hanpo2_16095 | 11031268
glutamyl-tRNA synthetase | ATP + L-glutamate + tRNA(Glu) => AMP + diphosphate + Glu-tRNA(Glu) | cytoplasm | 6.1.1.17 | Hanpo2_89468 | -
histidinol-phosphate transaminase | 3-(imidazol-4-yl)-2-oxopropyl dihydrogen phosphate + L-glutamate => 2-oxoglutarate + L-histidinol phosphate | cytoplasm | 2.6.1.9 | Hanpo2_102119 | -
glutamate synthase (NADH2) | 2-oxoglutarate + H+ + L-glutamine + NADH => 2 L-glutamate + NAD | cytoplasm | 1.4.1.14 | Hanpo2_16907 | 9657994
isoleucine transaminase | 2-oxoglutarate + L-isoleucine <=> (S)-3-methyl-2-oxopentanoate + L-glutamate | cytoplasm | 2.6.1.42 | Hanpo2_15169 | 8798704
3-methyl-2-oxopentanoate decarboxylase | (S)-3-methyl-2-oxopentanoate + H+ => 2-methylbutanal + CO2 | cytoplasm | 4.1.1.-, 4.1.1.1, 4.1.1.43, 4.1.1.74 | Hanpo2_13455 or Hanpo2_95297 or Hanpo2_99052 | 12902239
aldehyde dehydrogenase (2-methylbutanol, NAD) | 2-methylbutanal + H+ + NADH => 2-methylbutanol + NAD | cytoplasm | 1.1.1.-, 1.1.1.1, 1.1.1.284 | Hanpo2_15412 or Hanpo2_82460 or Hanpo2_97210 | 12702265
aldehyde dehydrogenase (2-methylbutanol, NADP) | 2-methylbutanal + H+ + NADPH => 2-methylbutanol + NADP(+) | cytoplasm | 1.1.1.-, 1.1.1.2 | Hanpo2_15351 or Hanpo2_15478 or Hanpo2_15480 or Hanpo2_15489 or Hanpo2_15624 or Hanpo2_16382 or Hanpo2_16387 or Hanpo2_16921 or Hanpo2_17038 or Hanpo2_81143 or Hanpo2_81378 | 12210903, 12423374
prephenate dehydrogenase (NADP) | NADP(+) + prephenate => 3-(4-hydroxyphenyl)pyruvate + CO2 + NADPH | cytoplasm | 1.3.1.13 | Hanpo2_82973 | 2697638
tyrosine transaminase | 3-(4-hydroxyphenyl)pyruvate + L-glutamate <=> 2-oxoglutarate + L-tyrosine | cytoplasm | 2.6.1.39, 2.6.1.57 | Hanpo2_17449 or Hanpo2_98096 or OLD_rhto_RHTO_01136 | 9491082, 9491083
L-erythro-4-hydroxyglutamate:2-oxoglutarate aminotransferase | 2-oxoglutarate + erythro-4-hydroxy-L-glutamic acid => 4-hydroxy-2-oxoglutarate + L-glutamate | cytoplasm | 2.6.1.1 | Hanpo2_15884 or Hanpo2_96725 | -
leucine transaminase | 2-oxoglutarate + L-leucine <=> 4-methyl-2-oxopentanoate + L-glutamate | cytoplasm | 2.6.1.42 | Hanpo2_15169 | 9748245
4-methyl-2-oxopentanoate decarboxylase | 4-methyl-2-oxopentanoate + H+ => 3-methylbutanal + CO2 | cytoplasm | 4.1.1.- | Hanpo2_99052 | 12902239
aldehyde dehydrogenase (isoamyl alcohol, NAD) | 3-methylbutanal + H+ + NADH => isoamylol + NAD | cytoplasm | 1.1.1.-, 1.1.1.1, 1.1.1.284 | Hanpo2_15412 or Hanpo2_82460 or Hanpo2_97210 | 12702265
aldehyde dehydrogenase (isoamyl alcohol, NADP) | 3-methylbutanal + H+ + NADPH => isoamylol + NADP(+) | cytoplasm | 1.1.1.2 | Hanpo2_15478 or Hanpo2_15480 or Hanpo2_16382 or Hanpo2_16921 or Hanpo2_81378 | 11742541, 12423374
phenylalanine transaminase | 2-oxoglutarate + L-phenylalanine <=> keto-phenylpyruvate + L-glutamate | cytoplasm | 2.6.1.39, 2.6.1.57 | Hanpo2_17449 or Hanpo2_98096 or OLD_rhto_RHTO_01136 | 9491082, 9491083
phenylalanine transaminase | L-phenylalanine + pyruvate <=> keto-phenylpyruvate + L-alanine | cytoplasm | 2.6.1.57, 2.6.1.7 | Hanpo2_17449 | 9491082, 9491083
tryptophan transaminase | keto-phenylpyruvate + L-tryptophan => indole-3-pyruvate + L-phenylalanine | cytoplasm | 2.6.1.57, 2.6.1.7 | Hanpo2_17449 | 9491082, 9491083
indole-3-pyruvate decarboxylase | H+ + indole-3-pyruvate => CO2 + indol-3-ylacetaldehyde | cytoplasm | 4.1.1.-, 4.1.1.1, 4.1.1.43, 4.1.1.74 | Hanpo2_13455 or Hanpo2_95297 or Hanpo2_99052 | 12902239
aldehyde dehydrogenase (tryptophol, NAD) | H+ + indol-3-ylacetaldehyde + NADH => NAD + tryptophol | cytoplasm | 1.1.1.-, 1.1.1.1, 1.1.1.284 | Hanpo2_15412 or Hanpo2_82460 or Hanpo2_97210 | 12702265
alanine glyoxylate aminotransferase | glyoxylate + L-alanine => L-glycine + pyruvate | cytoplasm | 2.6.1.44 | Hanpo2_99179 | -
glycine hydroxymethyltransferase | L-serine + THF <=> 5,10-methylenetetrahydrofolate + H2O + L-glycine | cytoplasm | 2.1.2.1 | Hanpo2_16103 or Hanpo2_24994 | 8852837
phosphoribosylglycinamidine synthetase | 5-phosphoribosylamine + ATP + L-glycine => 5-phospho-ribosyl-glycineamide + ADP + H+ + phosphate | cytoplasm | 6.3.3.1, 6.3.4.13 | Hanpo2_7687 | -
glycinamide ribotide transformylase | 10-formyl-THF + 5-phospho-ribosyl-glycineamide => 5'-phosphoribosyl-N-formylglycineamide + H+ + THF | cytoplasm | 2.1.2.2 | Hanpo2_16943 | -
5'-phosphoribosylformyl glycinamidine synthetase | 5'-phosphoribosyl-N-formylglycineamide + ATP + H2O + L-glutamine => 5'-phosphoribosyl-N-formylglycineamidine + ADP + H+ + L-glutamate + phosphate | cytoplasm | 6.3.5.3 | Hanpo2_84264 | -
phopshoribosylaminoimidazole synthetase | 5'-phosphoribosyl-N-formylglycineamidine + ATP => 5'-phosphoribosyl-5-aminoimidazole + ADP + 2 H+ + phosphate | cytoplasm | 6.3.3.1, 6.3.4.13 | Hanpo2_7687 | -
phosphoribosylaminoimidazole-carboxylase | 5'-phosphoribosyl-5-aminoimidazole + ATP + CO2 + H2O => ADP + H+ + phosphate + phosphoribosyl-carboxy-aminoimidazole | cytoplasm | 4.1.1.21 | Hanpo2_16332 | -
phosphoribosyl amino imidazolesuccinocarbozamide synthetase | ATP + L-aspartate + phosphoribosyl-carboxy-aminoimidazole => 5'-phosphoribosyl-4-(N-succinocarboxamide)-5-aminoimidazole + ADP + H+ + phosphate | cytoplasm | 6.3.2.6 | Hanpo2_17022 | -
adenylosuccinate lyase (AICAR) | 5'-phosphoribosyl-4-(N-succinocarboxamide)-5-aminoimidazole => AICAR + fumarate | cytoplasm | 4.3.2.2 | Hanpo2_16362 | -
phosphoribosylaminoimidazolecarboxamide formyltransferase | 10-formyl-THF + AICAR <=> phosphoribosyl-formamido-carboxamide + THF | cytoplasm | 2.1.2.3, 3.5.4.10 | Hanpo2_15686 | -
inosine monophosphate cyclohydrolase | phosphoribosyl-formamido-carboxamide <=> H2O + IMP | cytoplasm | 2.1.2.3, 3.5.4.10 | Hanpo2_15686 | -
IMP dehydrogenase | H2O + IMP + NAD => H+ + NADH + xanthosine-5-phosphate | cytoplasm | 1.1.1.205 | Hanpo2_15766 | 11003640
adenylosuccinate lyase | adenylo-succinate <=> AMP + fumarate | cytoplasm | 4.3.2.2 | Hanpo2_16362 | -
argininosuccinate lyase | (N(omega)-L-arginino)succinic acid <=> fumarate + L-arginine | cytoplasm | 4.3.2.1 | Hanpo2_83337 | -
fumarase, cytoplasmic | fumarate + H2O <=> (S)-malate | cytoplasm | 4.2.1.2 | Hanpo2_16971 | 11585823, 20231875
malate dehydrogenase, cytoplasmic | (S)-malate + NAD <=> H+ + NADH + oxaloacetate | cytoplasm | 1.1.1.37 | Hanpo2_16957 or Hanpo2_83598 | 11914276
phosphoenolpyruvate carboxykinase | ATP + oxaloacetate => ADP + CO2 + phosphoenolpyruvate | cytoplasm | 4.1.1.49 | Hanpo2_9224 | -
3-phosphoshikimate 1-carboxyvinyltransferase | 3-phosphoshikimic acid + phosphoenolpyruvate => 5-O-(1-carboxyvinyl)-3-phosphoshikimic acid + phosphate | cytoplasm | 1.1.1.25, 2.5.1.19, 2.7.1.71, 4.2.1.10, 4.2.3.4 | Hanpo2_15984 | 6355828
chorismate synthase | 5-O-(1-carboxyvinyl)-3-phosphoshikimic acid => chorismate + phosphate | cytoplasm | 4.2.3.5 | Hanpo2_48315 | 8971708
anthranilate synthase | chorismate + L-glutamine => anthranilate + H+ + L-glutamate + pyruvate | cytoplasm | 4.1.3.27 | Hanpo2_17033 and Hanpo2_16316 | 8001582
saccharopine dehydrogenase (NADP, L-glutamate forming) | H+ + L-allysine + L-glutamate + NADPH => H2O + L-saccharopine + NADP(+) | cytoplasm | 1.5.1.10 | Hanpo2_77849 | 3123231
saccharopine dehydrogenase (NAD, L-lysine forming) | H2O + L-saccharopine + NAD => 2-oxoglutarate + H+ + L-lysine + NADH | cytoplasm | 1.5.1.7 | Hanpo2_103592 | 3928261
ornithine transaminase | 2-oxoglutarate + ornithine => L-glutamate + L-glutamic 5-semialdehyde | cytoplasm | 2.6.1.13 | Hanpo2_100225 or Hanpo2_14125 or Hanpo2_17039 | -
valine transaminase | 2-oxoglutarate + L-valine <=> 3-methyl-2-oxobutanoate + L-glutamate | cytoplasm | 2.6.1.42 | Hanpo2_15169 | 9748245
3-methyl-2-oxobutanoate decarboxylase | 3-methyl-2-oxobutanoate + H+ => CO2 + isobutyraldehyde | cytoplasm | 4.1.1.-, 4.1.1.1, 4.1.1.43, 4.1.1.74 | Hanpo2_13455 or Hanpo2_95297 or Hanpo2_99052 | 12902239
aldehyde dehydrogenase (isobutyl alcohol, NAD) | H+ + isobutyraldehyde + NADH => isobutanol + NAD | cytoplasm | 1.1.1.-, 1.1.1.1, 1.1.1.284 | Hanpo2_15412 or Hanpo2_82460 or Hanpo2_97210 | 12702265
aldehyde dehydrogenase (isobutyl alcohol, NADP) | H+ + isobutyraldehyde + NADPH => isobutanol + NADP(+) | cytoplasm | 1.1.1.2 | Hanpo2_15478 or Hanpo2_15480 or Hanpo2_16382 or Hanpo2_16921 or Hanpo2_81378 | 11742541, 12423374
tryptophan transaminase | 2-oxoglutarate + L-tryptophan => indole-3-pyruvate + L-glutamate | cytoplasm | 2.6.1.39, 2.6.1.57 | Hanpo2_17449 or Hanpo2_98096 or OLD_rhto_RHTO_01136 | 9491082, 9491083
pyruvate decarboxylase | H+ + pyruvate => acetaldehyde + CO2 | cytoplasm | 4.1.1.-, 4.1.1.1, 4.1.1.43, 4.1.1.74 | Hanpo2_13455 or Hanpo2_95297 or Hanpo2_99052 | -
acetaldehyde condensation | 2 acetaldehyde => (R)-acetoin | cytoplasm | 4.1.1.-, 4.1.1.1, 4.1.1.43, 4.1.1.74 | Hanpo2_13455 or Hanpo2_95297 or Hanpo2_99052 | 12902239
pyruvate decarboxylase (acetoin-forming) | acetaldehyde + H+ + pyruvate => (R)-acetoin + CO2 | cytoplasm | 4.1.1.-, 4.1.1.1, 4.1.1.43, 4.1.1.74 | Hanpo2_13455 or Hanpo2_95297 or Hanpo2_99052 | 12902239
alcohol dehydrogenase, (acetaldehyde to ethanol) | acetaldehyde + H+ + NADH => ethanol + NAD | cytoplasm | 1.1.1.1 | Hanpo2_15412 or Hanpo2_82460 | 12499363
alcohol dehydrogenase (ethanol to acetaldehyde) | ethanol + NAD => acetaldehyde + H+ + NADH | cytoplasm | 1.1.1.1 | Hanpo2_15412 or Hanpo2_82460 or OLD_rhto_RHTO_00513 | 12702265
acetaldehyde dehydrogenase | acetaldehyde + H2O + NAD => acetate + H+ + NADH | cytoplasm | 1.2.1.3 | Hanpo2_16609 or Hanpo2_16656 or Hanpo2_16764 or Hanpo2_50694 or Hanpo2_92047 or Hanpo2_92307 or Hanpo2_94101 or Hanpo2_98060 or OLD_rhto_RHTO0S_21e01882g | -
tyrosine transaminase | 3-(4-hydroxyphenyl)pyruvate + L-alanine <=> L-tyrosine + pyruvate | cytoplasm | 2.6.1.57, 2.6.1.7 | Hanpo2_17449 | 9491082, 9491083
chorismate mutase | chorismate => prephenate | cytoplasm | 5.4.99.5 | Hanpo2_16504 | 3027508
prephenate dehydratase | H+ + prephenate => CO2 + H2O + keto-phenylpyruvate | cytoplasm | 4.2.1.51 | PHA2 [YNL316C] | 7502583
enolase | 2-phospho-D-glyceric acid <=> H2O + phosphoenolpyruvate | cytoplasm | 4.2.1.11 | Hanpo2_25347 | 7520111
pyruvate kinase | ADP + H+ + phosphoenolpyruvate => ATP + pyruvate | cytoplasm | 2.7.1.40 | Hanpo2_15725 | 6185493
arginase | H2O + L-arginine => ornithine + urea | cytoplasm | 3.5.3.1 | Hanpo2_16799 | -
ornithine carbamoyltransferase | carbamoyl phosphate + ornithine => H+ + L-citrulline + phosphate | cytoplasm | 2.1.3.3 | Hanpo2_17255 | -
argininosuccinate synthase | ATP + L-aspartate + L-citrulline <=> (N(omega)-L-arginino)succinic acid + AMP + diphosphate + H+ | cytoplasm | 6.3.4.5 | Hanpo2_16610 | 35347
ornithine decarboxylase | H+ + ornithine => CO2 + putrescine | cytoplasm | 4.1.1.17 | Hanpo2_15772 | -
histidinol-phosphatase | H2O + L-histidinol phosphate => L-histidinol + phosphate | cytoplasm | 3.1.3.15 | Hanpo2_75409 | -
histidinol dehydrogenase | H2O + L-histidinol + 2 NAD => 3 H+ + L-histidine + 2 NADH | cytoplasm | 1.1.1.23, 3.5.4.19, 3.6.1.31 | Hanpo2_85162 | -
L-aminoadipate-semialdehyde dehydrogenase (NADPH) | ATP + H+ + L-2-aminoadipate + NADPH => AMP + diphosphate + L-allysine + NADP(+) | cytoplasm | 1.2.1.31, 1.2.1.95, 2.7.8.7 | Hanpo2_15468 and OLD_sce_YGL154C | 3928261
shikimate kinase | ATP + shikimate => 3-phosphoshikimic acid + ADP + H+ | cytoplasm | 1.1.1.25, 2.5.1.19, 2.7.1.71, 4.2.1.10, 4.2.3.4 | Hanpo2_15984 | 6355828
transaldolase | glyceraldehyde 3-phosphate + sedoheptulose 7-phosphate <=> D-erythrose 4-phosphate + D-fructose 6-phosphate | cytoplasm | 2.2.1.2 | Hanpo2_17502 or Hanpo2_17504 | 8300619
transketolase 2 | D-erythrose 4-phosphate + D-xylulose 5-phosphate <=> D-fructose 6-phosphate + glyceraldehyde 3-phosphate | cytoplasm | 2.2.1.1 | Hanpo2_103232 or Hanpo2_16032 or Hanpo2_95557 | -
glucose-6-phosphate isomerase | D-glucose 6-phosphate <=> D-fructose 6-phosphate | cytoplasm | 5.3.1.9 | Hanpo2_15567 | 8435847
mannose-6-phosphate isomerase | D-mannose 6-phosphate <=> D-fructose 6-phosphate | cytoplasm | 5.3.1.8 | Hanpo2_89623 | -
phosphofructokinase | ATP + D-fructose 6-phosphate => ADP + D-fructose 1,6-bisphosphate + H+ | cytoplasm | 2.7.1.11 | (Hanpo2_15722 or Hanpo2_16992) or ((Hanpo2_15722 or Hanpo2_16992) and (Hanpo2_15722 or Hanpo2_16992)) | 3007939
fructose-bisphosphatase | D-fructose 1,6-bisphosphate + H2O => D-fructose 6-phosphate + phosphate | cytoplasm | 3.1.3.11 | Hanpo2_16585 | -
glyceraldehyde-3-phosphate dehydrogenase | glyceraldehyde 3-phosphate + NAD + phosphate <=> 1,3-bisphospho-D-glycerate + H+ + NADH | cytoplasm | 1.2.1.12 | Hanpo2_89929 or OLD_rhto_RHTO0S_19e00408g | 3905788
diphosphoglyceromutase | 1,3-bisphospho-D-glycerate <=> 2,3-bisphospho-D-glyceric acid + H+ | cytoplasm | 5.4.2.11 | Hanpo2_11645 or Hanpo2_82924 or OLD_rhto_RHTO_04793 | 6313356
phosphoglycerate kinase | 1,3-bisphospho-D-glycerate + ADP <=> 3-phosphonato-D-glycerate(3-) + ATP | cytoplasm | 2.7.2.3 | Hanpo2_102344 or OLD_rhto_RHTO0S_30e00254g | 6347186
phosphoglycerate mutase | 3-phosphonato-D-glycerate(3-) <=> 2-phospho-D-glyceric acid | cytoplasm | 5.4.2.11 | Hanpo2_11645 or Hanpo2_15189 or Hanpo2_82924 or OLD_rhto_RHTO_04793 | 3033435
transketolase 1 | D-xylulose 5-phosphate + ribose-5-phosphate <=> glyceraldehyde 3-phosphate + sedoheptulose 7-phosphate | cytoplasm | 2.2.1.1 | Hanpo2_103232 or Hanpo2_16032 or Hanpo2_95557 | 8268320
triose-phosphate isomerase | dihydroxyacetone phosphate <=> glyceraldehyde 3-phosphate | cytoplasm | 5.3.1.1 | Hanpo2_44849 | 6759603
phosphofructokinase (s7p) | ATP + sedoheptulose 7-phosphate => ADP + H+ + sedoheptulose 1,7-bisphosphate | cytoplasm | 2.7.1.11 | (Hanpo2_15722 or Hanpo2_16992) or ((Hanpo2_15722 or Hanpo2_16992) and (Hanpo2_15722 or Hanpo2_16992)) | -
sedoheptulose bisphosphatase | sedoheptulose 1,7-bisphosphate => phosphate + sedoheptulose 7-phosphate | cytoplasm | 3.1.3.37 | Hanpo2_98346 | 21663798, 22672422
ATP phosphoribosyltransferase | ATP + PRPP => 5-phosphoribosyl-ATP + diphosphate | cytoplasm | 2.4.2.17 | Hanpo2_84904 | -
phosphoribosyl-ATP pyrophosphatase | 5-phosphoribosyl-ATP + H2O => 1-(5-phosphoribosyl)-5'-AMP + diphosphate + H+ | cytoplasm | 1.1.1.23, 3.5.4.19, 3.6.1.31 | Hanpo2_85162 | -
phosphoribosyl-AMP cyclohydrolase | 1-(5-phosphoribosyl)-5'-AMP + H2O => 1-(5-phospho-D-ribosyl)-5-[(5-phospho-D-ribosylamino)methylideneamino]imidazole-4-carboxamide | cytoplasm | 1.1.1.23, 3.5.4.19, 3.6.1.31 | Hanpo2_85162 | 7049842
1-(5-phosphoribosyl)-5-[(5-phosphoribosylamino)methylideneamino)imidazole-4-carboxamide isomerase | 1-(5-phospho-D-ribosyl)-5-[(5-phospho-D-ribosylamino)methylideneamino]imidazole-4-carboxamide => 5-[(5-phospho-1-deoxy-D-ribulos-1-ylamino)methylideneamino]-1-(5-phospho-D-ribosyl)imidazole-4-carboxamide | cytoplasm | 5.3.1.16 | Hanpo2_76992 | -
Imidazole-glycerol-3-phosphate synthase | 5-[(5-phospho-1-deoxy-D-ribulos-1-ylamino)methylideneamino]-1-(5-phospho-D-ribosyl)imidazole-4-carboxamide + L-glutamine => AICAR + D-erythro-1-(imidazol-4-yl)glycerol 3-phosphate + H+ + L-glutamate | cytoplasm | 2.4.2.-, 4.1.3.- | Hanpo2_94646 | -
imidazoleglycerol-phosphate dehydratase | D-erythro-1-(imidazol-4-yl)glycerol 3-phosphate => 3-(imidazol-4-yl)-2-oxopropyl dihydrogen phosphate + H2O | cytoplasm | 4.2.1.19 | Hanpo2_5846 | -
guanine phosphoribosyltransferase | guanine + PRPP => diphosphate + GMP | cytoplasm | 2.4.2.8 | Hanpo2_15072 or Hanpo2_17420 | -
hypoxanthine phosphoribosyltransferase (Hypoxanthine) | hypoxanthine + PRPP => diphosphate + IMP | cytoplasm | 2.4.2.8 | Hanpo2_15072 or Hanpo2_17420 | -
phosphoribosylpyrophosphate amidotransferase | H2O + L-glutamine + PRPP => 5-phosphoribosylamine + diphosphate + L-glutamate | cytoplasm | 2.4.2.14 | Hanpo2_15618 | -
ribulose 5-phosphate 3-epimerase | D-ribulose 5-phosphate <=> D-xylulose 5-phosphate | cytoplasm | 5.1.3.1 | Hanpo2_48948 | 9032985
isopentenyl-diphosphate D-isomerase | isopentenyl diphosphate <=> prenyl diphosphate(3-) | cytoplasm | 5.3.3.2 | Hanpo2_15154 | -
nucleoside diphosphate kinase | ATP + CDP => ADP + CTP | cytoplasm | 2.7.4.6 | Hanpo2_16755 | -
mevalonate kinase (gtp) | (R)-mevalonate + GTP => (R)-5-phosphomevalonic acid + GDP + H+ | cytoplasm | 2.7.1.36 | ERG12 [YMR208W] | -
acetyl-CoA carboxylase, reaction | acetyl-CoA + ATP + bicarbonate => ADP + H+ + malonyl-CoA + phosphate | cytoplasm | 6.3.4.14 | Hanpo2_15371 and Hanpo2_16497 | -
malate synthase | acetyl-CoA + glyoxylate + H2O => (S)-malate + CoA + H+ | cytoplasm | 2.3.3.9 | Hanpo2_98584 | -
2-deoxy-D-arabino-heptulosonate 7-phosphate synthetase | D-erythrose 4-phosphate + H2O + phosphoenolpyruvate => 7-phospho-2-dehydro-3-deoxy-D-arabino-heptonic acid + phosphate | mitochondrion | 2.5.1.54 | Hanpo2_50451 or Hanpo2_82913 | -
2-hexaprenyl-6-methoxyphenol monooxygenase | 2-hexaprenyl-6-methoxyphenol + oxygen => 2-hexaprenyl-6-methoxy-1,4-benzoquinone + H2O | mitochondrion | 1.14.13.-, 2.1.1.114, 2.1.1.201, 2.1.1.64, 2.7.-.- | Hanpo2_102882 and Hanpo2_15668 and Hanpo2_97204 and OLD_sce_YLR201C and Hanpo2_15042 and Hanpo2_83748 and Hanpo2_16716 | 15792955
2-hexaprenyl-6-methoxy-1,4-benzoquinone methyltransferase | 2-hexaprenyl-6-methoxy-1,4-benzoquinone + S-adenosyl-L-methionine => 2-hexaprenyl-6-methoxy-3-methyl-1,4-benzoquinone + H+ + S-adenosyl-L-homocysteine | mitochondrion | 1.14.13.-, 2.1.1.114, 2.1.1.201, 2.1.1.64, 2.7.-.- | Hanpo2_102882 and Hanpo2_15668 and Hanpo2_97204 and OLD_sce_YLR201C and Hanpo2_15042 and Hanpo2_83748 and Hanpo2_16716 | 15792955
quinone oxidoreductase | 2-hexaprenyl-6-methoxy-3-methyl-1,4-benzoquinone + H+ + NADH + oxygen => 2-hexaprenyl-5-hydroxy-6-methoxy-3-methyl-1,4-benzoquinone + H2O + NAD | mitochondrion | 1.14.13.-, 2.1.1.114, 2.1.1.201, 2.1.1.64, 2.7.-.- | Hanpo2_102882 and Hanpo2_15668 and Hanpo2_97204 and OLD_sce_YLR201C and Hanpo2_15042 and Hanpo2_83748 and Hanpo2_16716 | -
hexaprenyldihydroxybenzoate methyltransferase | 2-hexaprenyl-5-hydroxy-6-methoxy-3-methyl-1,4-benzoquinone + H+ + S-adenosyl-L-methionine => S-adenosyl-L-homocysteine + ubiquinol-6 | mitochondrion | 1.14.13.-, 2.1.1.114, 2.1.1.201, 2.1.1.64, 2.7.-.- | Hanpo2_102882 and Hanpo2_15668 and Hanpo2_97204 and OLD_sce_YLR201C and Hanpo2_15042 and Hanpo2_83748 and Hanpo2_16716 | -
2-oxo-4-methyl-3-carboxypentanoate decarboxylation | (2S)-2-isopropyl-3-oxosuccinate + H+ => 4-methyl-2-oxopentanoate + CO2 | mitochondrion | 2.6.1.42 | Hanpo2_15169 | -
leucine transaminase | 2-oxoglutarate + L-leucine <=> 4-methyl-2-oxopentanoate + L-glutamate | mitochondrion | 2.6.1.42 | Hanpo2_15169 | 8798704
acteylornithine transaminase | 2-acetamido-5-oxopentanoate + L-glutamate => 2-oxoglutarate + N(2)-acetyl-L-ornithine | mitochondrion | 2.6.1.11 | Hanpo2_97907 | -
isoleucine transaminase | 2-oxoglutarate + L-isoleucine <=> (S)-3-methyl-2-oxopentanoate + L-glutamate | mitochondrion | 2.6.1.42 | Hanpo2_15169 | 8798704
aspartate transaminase | L-glutamate + oxaloacetate => 2-oxoglutarate + L-aspartate | mitochondrion | 2.6.1.1 | Hanpo2_15884 or Hanpo2_96725 | 1482685
L-erythro-4-hydroxyglutamate:2-oxoglutarate aminotransferase | 2-oxoglutarate + erythro-4-hydroxy-L-glutamic acid => 4-hydroxy-2-oxoglutarate + L-glutamate | mitochondrion | 2.6.1.1 | Hanpo2_15884 or Hanpo2_96725 | -
glutamyl-tRNA synthetase | ATP + L-glutamate + tRNA(Glu) => AMP + diphosphate + Glu-tRNA(Glu) | mitochondrion | 6.1.1.17 | Hanpo2_15545 | 7607232
N-acteylglutamate synthase | acetyl-CoA + L-glutamate <=> CoA + H+ + N-acetyl-L-glutamate | mitochondrion | 2.3.1.1, 2.3.1.35 | Hanpo2_93702 | -
acetylglutamate kinase | ATP + N-acetyl-L-glutamate => ADP + N-acetyl-L-gamma-glutamyl phosphate | mitochondrion | 1.2.1.38, 2.7.2.8 | Hanpo2_16445 | -
N-acetyl-g-glutamyl-phosphate reductase | H+ + N-acetyl-L-gamma-glutamyl phosphate + NADPH => 2-acetamido-5-oxopentanoate + NADP(+) + phosphate | mitochondrion | 1.2.1.38, 2.7.2.8 | Hanpo2_16445 | -
aldehyde dehydrogenase (acetylaldehyde, NADP) | acetaldehyde + H2O + NADP(+) => acetate + 2 H+ + NADPH | mitochondrion | 1.2.1.5 | Hanpo2_16609 or Hanpo2_16656 or Hanpo2_16764 or Hanpo2_50694 or Hanpo2_92047 or Hanpo2_92307 or Hanpo2_94101 | 15256563
acetyl-CoA synthetase | acetate + ATP + CoA => acetyl-CoA + AMP + diphosphate | mitochondrion | 6.2.1.1 | Hanpo2_15301 or Hanpo2_15387 | -
2-isopropylmalate synthase | 3-methyl-2-oxobutanoate + acetyl-CoA + H2O => 2-isopropylmalate + CoA + H+ | mitochondrion | 2.3.3.13 | Hanpo2_17174 or Hanpo2_95776 | 6090272
acetyl-CoA C-acetyltransferase | 2 acetyl-CoA <=> acetoacetyl-CoA + CoA | mitochondrion | 2.3.1.9 | Hanpo2_16634 | -
hydroxymethylglutaryl CoA synthase | acetoacetyl-CoA + acetyl-CoA + H2O => 3-hydroxy-3-methylglutaryl-CoA + CoA + H+ | mitochondrion | 2.3.3.10 | Hanpo2_16399 | -
acetyl-Coa carboxylase | acetyl-CoA + ATP + bicarbonate => ADP + H+ + malonyl-CoA + phosphate | mitochondrion | 6.3.4.14, 6.4.1.2 | Hanpo2_16497 | 14761959
citrate synthase | acetyl-CoA + H2O + oxaloacetate => citrate + CoA + H+ | mitochondrion | 2.3.3.1 | Hanpo2_16058 | 9140965
citrate to cis-aconitate(3-) | citrate <=> cis-aconitate + H2O | mitochondrion | 4.2.1.3 | Hanpo2_17490 or Hanpo2_86856 | 21623372
cis-aconitate(3-) to isocitrate | cis-aconitate + H2O <=> isocitrate | mitochondrion | 4.2.1.3 | Hanpo2_17490 or Hanpo2_86856 | 21623372
isocitrate dehydrogenase (NAD+) | isocitrate + NAD => 2-oxoglutarate + CO2 + NADH | mitochondrion | 1.1.1.41 | (Hanpo2_48849 or Hanpo2_92893) and (Hanpo2_48849 or Hanpo2_92893 or Hanpo2_95351) | 1644826
oxoglutarate dehydrogenase (lipoamide) | 2-oxoglutarate + H+ + lipoamide => CO2 + S(8)-succinyldihydrolipoamide | mitochondrion | 1.2.4.2, 1.8.1.4, 2.3.1.61 | Hanpo2_17478 and Hanpo2_91309 and Hanpo2_17421 | 10224250
oxoglutarate dehydrogenase (dihydrolipoamide S-succinyltransferase) | CoA + S(8)-succinyldihydrolipoamide => dihydrolipoamide + succinyl-CoA | mitochondrion | 1.2.4.2, 1.8.1.4, 2.3.1.61 | Hanpo2_17478 and Hanpo2_91309 and Hanpo2_17421 | 2178788
glycine-cleavage complex (lipoamide) | dihydrolipoamide + NAD => H+ + lipoamide + NADH | mitochondrion | 1.2.4.2, 1.4.4.2, 1.8.1.4, 2.1.2.10, 2.3.1.61 | (OLD_sce_YAL044C and Hanpo2_15592 and Hanpo2_91309 and Hanpo2_15589) or (Hanpo2_17478 and Hanpo2_91309 and Hanpo2_17421) | -
glycine-cleavage complex (lipoamide) | H+ + L-glycine + lipoamide => CO2 + S(8)-aminomethyldihydrolipoamide | mitochondrion | 1.4.4.2, 1.8.1.4, 2.1.2.10 | OLD_sce_YAL044C and Hanpo2_15592 and Hanpo2_91309 and Hanpo2_15589 | -
glycine-cleavage system (lipoamide) | S(8)-aminomethyldihydrolipoamide + THF => 5,10-methylenetetrahydrofolate + ammonium + dihydrolipoamide | mitochondrion | 1.4.4.2, 1.8.1.4, 2.1.2.10 | OLD_sce_YAL044C and Hanpo2_15592 and Hanpo2_91309 and Hanpo2_15589 | -
3-methyl-2-oxobutanoate hydroxymethyltransferase | 3-methyl-2-oxobutanoate + 5,10-methylenetetrahydrofolate + H2O => 2-dehydropantoate + THF | mitochondrion | 2.1.2.11 | Hanpo2_97555 | -
glycine cleavage system | L-glycine + NAD + THF => 5,10-methylenetetrahydrofolate + ammonium + CO2 + NADH | mitochondrion | 1.4.4.2, 1.8.1.4, 2.1.2.10 | OLD_sce_YAL044C and Hanpo2_15592 and Hanpo2_91309 and Hanpo2_15589 | -
glycine hydroxymethyltransferase | L-serine + THF <=> 5,10-methylenetetrahydrofolate + H2O + L-glycine | mitochondrion | 2.1.2.1 | Hanpo2_16103 or Hanpo2_24994 | 22672422, 8852837
5-aminolevulinate synthase | H+ + L-glycine + succinyl-CoA => 5-aminolevulinate + CO2 + CoA | mitochondrion | 2.3.1.37 | Hanpo2_17147 | -
glycine-cleavage complex (lipoylprotein) | H+ + L-glycine + lipoylprotein => CO2 + S(8)-aminomethyldihydrolipoylprotein | mitochondrion | 1.4.4.2, 1.8.1.4, 2.1.2.10 | OLD_sce_YAL044C and Hanpo2_15592 and Hanpo2_91309 and Hanpo2_15589 | -
glycine-cleavage complex (lipoylprotein) | S(8)-aminomethyldihydrolipoylprotein + THF => 5,10-methylenetetrahydrofolate + ammonium + dihydrolipoylprotein | mitochondrion | 1.4.4.2, 1.8.1.4, 2.1.2.10 | OLD_sce_YAL044C and Hanpo2_15592 and Hanpo2_91309 and Hanpo2_15589 | -
glycine-cleavage complex (lipoylprotein) | dihydrolipoylprotein + NAD => H+ + lipoylprotein + NADH | mitochondrion | 1.4.4.2, 1.8.1.4, 2.1.2.10 | OLD_sce_YAL044C and Hanpo2_15592 and Hanpo2_91309 and Hanpo2_15589 | -
succinate-CoA ligase (ADP-forming) | ADP + phosphate + succinyl-CoA => ATP + CoA + succinate | mitochondrion | 6.2.1.5 | Hanpo2_17475 and Hanpo2_52668 | 9874242
succinate dehydrogenase (ubiquinone-6) | succinate + ubiquinone-6 <=> fumarate + ubiquinol-6 | mitochondrion | 1.3.5.1 | (Hanpo2_102895 and Hanpo2_15471 and Hanpo2_15785 and Hanpo2_99253) or (Hanpo2_102895 and Hanpo2_15785 and Hanpo2_15471 and Hanpo2_99253) or (OLD_sce_YLR164W and Hanpo2_15471 and Hanpo2_15785 and Hanpo2_99253) | 9929002
fumarase | fumarate + H2O <=> (S)-malate | mitochondrion | 4.2.1.2 | Hanpo2_16971 | 9627400
malate dehydrogenase | (S)-malate + NAD <=> H+ + NADH + oxaloacetate | mitochondrion | 1.1.1.37 | Hanpo2_16957 or Hanpo2_83598 | 9175438
2-methylcitrate synthase | H2O + oxaloacetate + propionyl-CoA => 2-methylcitrate + CoA + H+ | mitochondrion | 2.3.3.1 | Hanpo2_16058 | 16332871
valine transaminase, mitochondiral | 2-oxoglutarate + L-valine <=> 3-methyl-2-oxobutanoate + L-glutamate | mitochondrion | 2.6.1.42 | Hanpo2_15169 | 9748245